# HASPIN
Type: protein
Organism: Homo sapiens
Identifier: Q8TF76
Protein name: Serine/threonine-protein kinase haspin

Curated causal relations that act on it:
- AURKB (Aurora kinase B) up-regulates the activity of HASPIN by phosphorylation at Ser108 (WKLRARPsLTVTPRR), Ser143 (PPFPSRDsGRLSPDL), Ser93 (RVPKDRPsLTVTPKR).
  Evidence (PMID 21658950; Homo sapiens, HeLa cell): Here, we show that Aurora B phosphorylates Haspin to promote generation of H3T3ph and that Aurora B kinase activity is required for normal chromosomal localization of the CPC, indicating an intimate linkage between Aurora B and Haspin functions in mitosis.
  Evidence (PMID 21658950; Homo sapiens): Phosphorylation by Aurora B is required for full Haspin activity toward H3T3 in mitosis
- CDK1 (Cyclin-dependent kinase 1) up-regulates the activity of HASPIN by phosphorylation at Thr128 (RPPQKCStPCGPLRL).
  Evidence (PMID 24413556; Homo sapiens, HeLa cell): Phosphorylation by Cyclin B-Cdk1 allows Haspin to bind Plk1-PBD. Phosphorylation of Haspin at T128 and Plk1 target sites is required for full H3T3ph generation and normal Aurora B localization in mitosis.
- PLK1 (Serine/threonine-protein kinase PLK1) up-regulates the activity of HASPIN by phosphorylation.
  Evidence (PMID 24413556; Homo sapiens, HeLa cell): Phosphorylation by Cyclin B-Cdk1 allows Haspin to bind Plk1-PBD. Phosphorylation of Haspin at T128 and Plk1 target sites is required for full H3T3ph generation and normal Aurora B localization in mitosis.